A mathematical model (Saccharomyces cerevisiae)

Compartments: cell (size 1) GO:0005829; extracellular (size 1) GO:0005576

Species
- ADP [cell]: initial 1.29; CHEBI:16761; KEGG C00008
- ATP [cell]: initial 4.29; CHEBI:15422; KEGG C00002
- AcAld [cell]: initial 0.178141; CHEBI:15343; KEGG C00084
- BPG [cell]: initial 0.000736873; CHEBI:16001; KEGG C00236
- DHAP [cell]: initial 1.16138; CHEBI:16108; KEGG C00111
- F16bP [cell]: initial 4.58322; CHEBI:28013; KEGG C05378
- F6P [cell]: initial 0.235441; CHEBI:16084; KEGG C05345
- G1P [cell]: initial 0.539249; CHEBI:16077
- G3P [cell]: initial 0.274003; CHEBI:15978; KEGG C00093
- G6P [cell]: initial 0.772483; CHEBI:17665; KEGG C00668
- GAP [cell]: initial 0.315891; CHEBI:29052; KEGG C00118
- GLC [cell]: initial 6.28; CHEBI:4167; KEGG C00031
- NAD [cell]: initial 1.50329; CHEBI:15846; KEGG C00003
- P2G [cell]: initial 0.0677379; CHEBI:17835; KEGG C00631
- P3G [cell]: initial 0.469825; CHEBI:17794; KEGG C00197
- PEP [cell]: initial 0.610005; CHEBI:18021; KEGG C00074
- PYR [cell]: initial 2.10847; CHEBI:15361; KEGG C00022
- T6P [cell]: initial 0.02; CHEBI:18283
- UDP [cell]: initial 0.2815; CHEBI:17659
- UTP [cell]: initial 0.6491; CHEBI:46398
- AMP [cell]: initial 0.44; fixed; CHEBI:16027; KEGG C00020
- NADH [cell]: initial 0.0867097; fixed; CHEBI:16908; KEGG C00004
- UDG [cell]: initial 0.467246; fixed; CHEBI:18066
- ACE [cell]: initial 223; fixed; CHEBI:30089
- EtOH [cell]: initial 221.89; fixed; CHEBI:16236; KEGG C00469
- F26bP [cell]: initial 0.003; fixed; CHEBI:28602; KEGG C00665
- GLCx [extracellular]: initial 74; fixed; CHEBI:4167; KEGG C00031
- GLY [cell]: initial 0.15; fixed; CHEBI:17754; KEGG C00116
- SUC [cell]: initial 0; fixed; CHEBI:30031; KEGG C00042
- TRH [cell]: initial 0.0153879; fixed; CHEBI:16551; KEGG C01083
- ADH1 [cell]: initial 0.163909; fixed; SGD S000005446; UniProt P00330 ADH1
- CDC19 [cell]: initial 2.04839; fixed; SGD S000000036; UniProt P00549 CDC19
- ENO1 [cell]: initial 0.686372; fixed; SGD S000003486; UniProt P00924 ENO1
- ENO2 [cell]: initial 1.97445; fixed; SGD S000001217; UniProt P00925 ENO2
- FBA1 [cell]: initial 1.33839; fixed; SGD S000001543; UniProt P14540 FBA1
- GLK1 [cell]: initial 0.045087; fixed; SGD S000000545; UniProt P17709 GLK1
- GPD1 [cell]: initial 0.00683511; fixed; SGD S000002180; UniProt A5YWB0 GPD1
- GPD2 [cell]: initial 0.000793406; fixed; SGD S000005420; UniProt P41911 GPD2
- GPM1 [cell]: initial 0.73; fixed; SGD S000001635; UniProt P00950 GPM1
- HOR2 [cell]: initial 0.00547347; fixed; SGD S000000864; UniProt P40106 GPP2
- HXK1 [cell]: initial 0.0167807; fixed; SGD S000001949; UniProt P04806 HXK1
- HXK2 [cell]: initial 0.0613314; fixed; SGD S000003222; UniProt P04807 HXK2
- PDC1 [cell]: initial 1.06781; fixed; SGD S000004034; UniProt P06169 PDC1
- PDC5 [cell]: initial 0.0123547; fixed; SGD S000004124; UniProt P16467 PDC5
- PDC6 [cell]: initial 0.00654086; fixed; SGD S000003319; UniProt P26263 PDC6
- PFK1 [cell]: initial 0.046785; fixed; SGD S000003472; UniProt P16861 PFK1
- PFK2 [cell]: initial 0.0390366; fixed; SGD S000004818; UniProt P16862 PFK2
- PGI1 [cell]: initial 0.138291; fixed; SGD S000000400; UniProt P12709 PGI1
- PGK1 [cell]: initial 0.257657; fixed; SGD S000000605; UniProt P00560 PGK1
- PGM1 [cell]: initial 0.0032623; fixed; UniProt P33401 PGM1; SGD S000001610
- PGM2 [cell]: initial 0.00125869; fixed; UniProt P37012 PGM2; SGD S000004711
- RHR2 [cell]: initial 0.0511805; fixed; SGD S000001315; UniProt P41277 GPP1
- TDH1 [cell]: initial 0.350865; fixed; SGD S000003588; UniProt P00360 TDH1
- TDH3 [cell]: initial 4.2044; fixed; SGD S000003424; UniProt P00359 TDH3
- TPI1 [cell]: initial 0.294358; fixed; SGD S000002457; UniProt P00942 TPI1
- TPS1 [cell]: initial 0.00339248; fixed; UniProt Q00764 TPS1; SGD S000000330
- TPS2 [cell]: initial 0.00265985; fixed; UniProt P31688 TPS2; SGD S000002481
- UGP1 [cell]: initial 0.00620211; fixed; UniProt P32861 UGP1; SGD S000001518
- E4P [cell]: initial 0.029; CHEBI:16897; KEGG C00279
- G6L [cell]: initial 0.1; CHEBI:57955; KEGG C01236
- NADPH [cell]: initial 0.16; CHEBI:57783; KEGG C00005
- P6G [cell]: initial 0.25; CHEBI:58759; KEGG C00345
- R5P [cell]: initial 0.118; CHEBI:18189; KEGG C03736
- Ru5P [cell]: initial 0.033; CHEBI:58121; KEGG C00199
- S7P [cell]: initial 0.082; CHEBI:57483; KEGG C05382
- X5P [cell]: initial 0.041; CHEBI:57737; KEGG C00231
- NADP [cell]: initial 0.17; fixed; CHEBI:58349; KEGG C00006
- GND1 [cell]: initial 0.013; fixed; UniProt P38720 GND1; SGD S000001226; KEGG sce:YHR183W
- GND2 [cell]: initial 0.003; fixed; UniProt P53319 GND2; SGD S000003488; KEGG sce:YGR256W
- NQM1 [cell]: initial 0.02; fixed; UniProt P53228 NQM1; SGD S000003275; KEGG sce:YGR043C
- RKI1 [cell]: initial 0.05; fixed; UniProt Q12189 RKI1; SGD S000005621; KEGG sce:YOR095C
- RPE1 [cell]: initial 0.03; fixed; UniProt P46969 RPE1; SGD S000003657; KEGG sce:YJL121C
- SOL3 [cell]: initial 0.0296; fixed; UniProt P38858 SOL3; SGD S000001206; KEGG sce:YHR163W
- TAL1 [cell]: initial 0.144; fixed; UniProt P15019 TAL1; SGD S000004346; KEGG sce:YLR354C
- TKL1 [cell]: initial 0.455; fixed; UniProt P23254 TKL1; SGD S000006278; KEGG sce:YPR074C
- ZWF1 [cell]: initial 0.02; fixed; UniProt P11412 ZWF1; SGD S000005185; KEGG sce:YNL241C

Reactions
1. ADH (biochemical reaction): AcAld [cell] + NADH [cell] <=> EtOH [cell] + NAD [cell]
   modifiers: ADH1 [cell] (raises the rate), AcAld [cell], NADH [cell], EtOH [cell], NAD [cell]
   rate = cell * ADH1 * kcat * (AcAld * NADH / (Kacald * Kinadh) - EtOH * NAD / (Kacald * Kinadh * Keq)) / (1 + NADH / Kinadh + AcAld * Knadh / (Kinadh * Kacald) + EtOH * Knad / (Kinad * Ketoh) + NAD / Kinad + AcAld * NADH / (Kinadh * Kacald) + NADH * EtOH * Knad / (Kinadh * Kinad * Ketoh) + AcAld * NAD * Knadh / (Kinadh * Kinad * Kacald) + EtOH * NAD / (Ketoh * Kinad) + AcAld * NADH * EtOH / (Kinadh * Kietoh * Kacald) + AcAld * EtOH * NAD / (Kiacald * Kinad * Ketoh))
   with kcat = 176 per s, Ketoh = 17 mM, Kinad = 0.92 mM, Knad = 0.17 mM, Knadh = 0.11 mM, Kinadh = 0.031 mM, Kacald = 0.4622 mM, Kiacald = 1.1 mM, Kietoh = 90 mM, Keq = 14492.8
   EC 1.1.1.1, GO:0004022, KEGG R00754
2. AK (biochemical reaction): 2 ADP [cell] <=> ATP [cell] + AMP [cell]
   modifiers: ADP [cell], AMP [cell], ATP [cell]
   rate = cell * k * (ADP * ADP - AMP * ATP / Keq)
   with k = 0.75 per mM per s, Keq = 0.45
   KEGG R00127, EC 2.7.4.3, GO:0004017
3. ATPase (biochemical reaction): ATP [cell] => ADP [cell]
   modifier: ATP [cell]
   rate = cell * Vmax * ATP / Katp / (1 + ATP / Katp)
   with Vmax = 6.16 mM per s, Katp = 3 mM
   GO:0016887
4. ENO (biochemical reaction): P2G [cell] <=> PEP [cell]
   modifiers: ENO1 [cell] (raises the rate), ENO2 [cell] (raises the rate), P2G [cell], PEP [cell]
   rate = cell * ENO1 * kcat_ENO1 * (P2G / Kp2g_ENO1 - PEP / (Kp2g_ENO1 * Keq)) / (1 + P2G / Kp2g_ENO1 + PEP / Kpep_ENO1) + cell * ENO2 * kcat_ENO2 * (P2G / Kp2g_ENO2 - PEP / (Kp2g_ENO2 * Keq)) / (1 + P2G / Kp2g_ENO2 + PEP / Kpep_ENO2)
   with kcat_ENO1 = 7.6 per s, Kp2g_ENO1 = 0.043 mM, Kpep_ENO1 = 0.5 mM, kcat_ENO2 = 19.87 per s, Kp2g_ENO2 = 0.104 mM, Kpep_ENO2 = 0.5 mM, Keq = 6.7
   KEGG R00658, EC 4.2.1.11, GO:0004634
5. FBA (biochemical reaction): F16bP [cell] <=> DHAP [cell] + GAP [cell]
   modifiers: FBA1 [cell] (raises the rate), F16bP [cell], DHAP [cell], GAP [cell]
   rate = cell * FBA1 * kcat * (F16bP / Kf16bp - DHAP * GAP / (Kf16bp * Keq)) / (1 + F16bP / Kf16bp + DHAP / Kdhap + GAP / Kgap + F16bP * GAP / (Kf16bp * Kigap) + DHAP * GAP / (Kdhap * Kgap))
   with kcat = 4.139 per s, Kf16bp = 0.4507 mM, Keq = 0.069 mM, Kdhap = 2 mM, Kgap = 2.4 mM, Kigap = 10 mM
   KEGG R01068, EC 4.1.2.13, GO:0004332
6. GPD (biochemical reaction): DHAP [cell] + NADH [cell] <=> G3P [cell] + NAD [cell]
   modifiers: ADP [cell] (lowers the rate), ATP [cell] (lowers the rate), F16bP [cell] (lowers the rate), GPD1 [cell], GPD2 [cell], DHAP [cell], NADH [cell], G3P [cell], NAD [cell]
   rate = cell * Vmax / (Kdhap * Knadh) * (DHAP * NADH - G3P * NAD / Keq) / ((1 + F16bP / Kfbp + ATP / Katp + ADP / Kadp) * (1 + DHAP / Kdhap + G3P / Kg3p) * (1 + NADH / Knadh + NAD / Knad))
   with Vmax = 0.783333 mM per s, Knadh = 0.023 mM, Kdhap = 0.54 mM, Keq = 10000, Kfbp = 4.8 mM, Katp = 0.73 mM, Kadp = 2 mM, Knad = 0.93 mM, Kg3p = 1.2 mM
   EC 1.1.1.94, KEGG R00842
7. GPM (biochemical reaction): P3G [cell] <=> P2G [cell]
   modifiers: GPM1 [cell] (raises the rate), P3G [cell], P2G [cell]
   rate = cell * GPM1 * kcat * (P3G / Kp3g - P2G / (Kp3g * Keq)) / (1 + P3G / Kp3g + P2G / Kp2g)
   with kcat = 400 per s, Kp3g = 1.2 mM, Keq = 0.19, Kp2g = 1.41 mM
   EC 5.4.2.1, GO:0004619, KEGG R01518
8. GPP (biochemical reaction): G3P [cell] => GLY [cell]
   modifiers: HOR2 [cell], RHR2 [cell], G3P [cell]
   rate = cell * Vmax * G3P / Kg3p / (1 + G3P / Kg3p)
   with Vmax = 0.883333 mM per s, Kg3p = 3.5 mM
   EC 3.1.3.21, KEGG R00841
9. HXK (biochemical reaction): GLC [cell] + ATP [cell] <=> G6P [cell] + ADP [cell]
   modifiers: HXK1 [cell] (raises the rate), T6P [cell] (lowers the rate), HXK2 [cell] (raises the rate), GLK1 [cell] (raises the rate), GLC [cell], ATP [cell], G6P [cell], ADP [cell]
   rate = cell * HXK1 * kcat_HXK1 * (GLC * ATP / (Kglc_HXK1 * Katp_HXK1) - G6P * ADP / (Kglc_HXK1 * Katp_HXK1 * Keq)) / ((1 + GLC / Kglc_HXK1 + G6P / Kg6p_HXK1 + T6P / Kit6p_HXK1) * (1 + ATP / Katp_HXK1 + ADP / Kadp_HXK1)) + cell * HXK2 * kcat_HXK2 * (GLC * ATP / (Kglc_HXK2 * Katp_HXK2) - G6P * ADP / (Kglc_HXK2 * Katp_HXK2 * Keq)) / ((1 + GLC / Kglc_HXK2 + G6P / Kg6p_HXK2 + T6P / Kit6p_HXK2) * (1 + ATP / Katp_HXK2 + ADP / Kadp_HXK2)) + cell * GLK1 * kcat_GLK1 * (GLC * ATP / (Kglc_GLK1 * Katp_GLK1) - G6P * ADP / (Kglc_GLK1 * Katp_GLK1 * Keq)) / ((1 + GLC / Kglc_GLK1 + G6P / Kg6p_GLK1) * (1 + ATP / Katp_GLK1 + ADP / Kadp_GLK1))
   with kcat_HXK1 = 10.2 per s, Kglc_HXK1 = 0.15 mM, Katp_HXK1 = 0.293 mM, Kg6p_HXK1 = 30 mM, Kadp_HXK1 = 0.23 mM, Kit6p_HXK1 = 0.2 mM, kcat_HXK2 = 63.1 per s, Kglc_HXK2 = 0.2 mM, Katp_HXK2 = 0.195 mM, Kg6p_HXK2 = 30 mM, Kadp_HXK2 = 0.23 mM, Kit6p_HXK2 = 0.04 mM, kcat_GLK1 = 0.0721 per s, Kglc_GLK1 = 0.0106 mM, Katp_GLK1 = 0.865 mM, Kg6p_GLK1 = 30 mM, Kadp_GLK1 = 0.23 mM, Keq = 2000
   KEGG R02848, EC 2.7.1.1, GO:0004396
10. PDC (biochemical reaction): PYR [cell] => AcAld [cell]
   modifiers: PDC1 [cell] (raises the rate), PDC5 [cell] (raises the rate), PDC6 [cell] (raises the rate), PYR [cell]
   rate = cell * PDC1 * kcat_PDC1 * PYR / Kpyr_PDC1 / (1 + PYR / Kpyr_PDC1) + cell * PDC5 * kcat_PDC5 * PYR / Kpyr_PDC5 / (1 + PYR / Kpyr_PDC5) + cell * PDC6 * kcat_PDC6 * PYR / Kpyr_PDC6 / (1 + PYR / Kpyr_PDC6)
   with kcat_PDC1 = 12.14 per s, Kpyr_PDC1 = 8.5 mM, kcat_PDC5 = 10.32 per s, Kpyr_PDC5 = 7.08 mM, kcat_PDC6 = 9.21 per s, Kpyr_PDC6 = 2.92 mM
   KEGG R00636, EC 4.1.1.1, GO:0004737
11. PFK (biochemical reaction): ATP [cell] + F6P [cell] => ADP [cell] + F16bP [cell]
   modifiers: AMP [cell] (raises the rate), F26bP [cell] (raises the rate), PFK1 [cell], PFK2 [cell] (raises the rate), F6P [cell], ATP [cell], F16bP [cell], ADP [cell]
   rate = cell * PFK2 * kcat * gR * F6P / Kf6p * ATP / Katp * (1 - F16bP * ADP / (F6P * ATP) / Keq) * (1 + F6P / Kf6p + ATP / Katp + gR * F6P / Kf6p * ATP / Katp + F16bP / Kf16 + ADP / Kadp + gR * F16bP / Kf16 * ADP / Kadp) / ((1 + F6P / Kf6p + ATP / Katp + gR * F6P / Kf6p * ATP / Katp + F16bP / Kf16 + ADP / Kadp + gR * F16bP / Kf16 * ADP / Kadp)^2 + L0 * ((1 + Ciatp * ATP / Kiatp) / (1 + ATP / Kiatp))^2 * ((1 + Camp * AMP / Kamp) / (1 + AMP / Kamp))^2 * ((1 + Cf26 * F26bP / Kf26 + Cf16 * F16bP / Kf16) / (1 + F26bP / Kf26 + F16bP / Kf16))^2 * (1 + Catp * ATP / Katp)^2)
   with kcat = 209.6 per s, gR = 5.12, Kf6p = 0.1 mM, Katp = 0.71 mM, L0 = 0.66, Ciatp = 100, Kiatp = 0.65 mM, Camp = 0.0845, Kamp = 0.0995 mM, Cf26 = 0.0174, Kf26 = 0.000682 mM, Cf16 = 0.397, Kf16 = 0.111 mM, Catp = 3, Kadp = 1 mM, Keq = 800
   EC 2.7.1.11, GO:0003872, KEGG R00756
12. PGI (biochemical reaction): G6P [cell] <=> F6P [cell]
   modifiers: PGI1 [cell] (raises the rate), G6P [cell], F6P [cell]
   rate = cell * PGI1 * kcat * (G6P / Kg6p - F6P / (Kg6p * Keq)) / (1 + G6P / Kg6p + F6P / Kf6p)
   with kcat = 487.36 per s, Kg6p = 1.0257 mM, Keq = 0.29, Kf6p = 0.307 mM
   KEGG R00771, EC 5.3.1.9, GO:0004347
13. PGK (biochemical reaction): ADP [cell] + BPG [cell] <=> ATP [cell] + P3G [cell]
   modifiers: PGK1 [cell] (raises the rate), ADP [cell], BPG [cell], P3G [cell], ATP [cell]
   rate = cell * PGK1 * kcat * (ADP / Kadp)^(nHadp - 1) * (BPG * ADP / (Kbpg * Kadp) - P3G * ATP / (Kbpg * Kadp * Keq)) / ((1 + BPG / Kbpg + P3G / Kp3g) * (1 + (ADP / Kadp)^nHadp + ATP / Katp))
   with kcat = 58.6 per s, Keq = 3200, Kp3g = 4.58 mM, Katp = 1.99 mM, Kbpg = 0.003 mM, Kadp = 0.2 mM, nHadp = 2
   KEGG R01512, EC 2.7.2.3, GO:0004618
14. PGM (biochemical reaction): G6P [cell] <=> G1P [cell]
   modifiers: PGM1 [cell], PGM2 [cell], G6P [cell], G1P [cell]
   rate = cell * Vmax * (G6P / Kg6p - G1P / (Kg6p * Keq)) / (1 + G6P / Kg6p + G1P / Kg1p)
   with Vmax = 0.12762 mM per s, Kg6p = 0.05 mM, Kg1p = 0.023 mM, Keq = 0.1667
   EC 5.4.2.2
15. PYK (biochemical reaction): ADP [cell] + PEP [cell] <=> ATP [cell] + PYR [cell]
   modifiers: CDC19 [cell] (raises the rate), F16bP [cell] (raises the rate), PEP [cell], ADP [cell], PYR [cell], ATP [cell]
   rate = cell * CDC19 * kcat * (PEP * ADP - PYR * ATP / Keq) / (Kpep * Kadp) / ((1 + PEP / Kpep + PYR / Kpyr + L0 * (ATP / Kiatp + 1) / (F16bP / Kf16p + 1)) * (1 + ADP / Kadp + ATP / Katp))
   with kcat = 20.146 per s, Kpep = 0.281 mM, Kadp = 0.243 mM, Kpyr = 21 mM, Katp = 1.5 mM, Kiatp = 9.3 mM, Kf16p = 0.2 mM, L0 = 100, Keq = 6500
   KEGG R00200, EC 2.7.1.40, GO:0004743
16. TDH (biochemical reaction): GAP [cell] + NAD [cell] <=> BPG [cell] + NADH [cell]
   modifiers: TDH1 [cell] (raises the rate), TDH3 [cell] (raises the rate), GAP [cell], NAD [cell], BPG [cell], NADH [cell]
   rate = cell * TDH1 * kcat_TDH1 * (GAP * NAD / (Kgap_TDH1 * Knad_TDH1) - BPG * NADH / (Kgap_TDH1 * Knad_TDH1 * Keq)) / ((1 + GAP / Kgap_TDH1 + BPG / Kbpg_TDH1) * (1 + NAD / Knad_TDH1 + NADH / Knadh_TDH1)) + cell * TDH3 * kcat_TDH3 * (GAP * NAD / (Kgap_TDH3 * Knad_TDH3) - BPG * NADH / (Kgap_TDH3 * Knad_TDH3 * Keq)) / ((1 + GAP / Kgap_TDH3 + BPG / Kbpg_TDH3) * (1 + NAD / Knad_TDH3 + NADH / Knadh_TDH3))
   with kcat_TDH1 = 19.12 per s, Kgap_TDH1 = 0.495 mM, Knad_TDH1 = 0.09 mM, Kbpg_TDH1 = 0.0098 mM, Knadh_TDH1 = 0.06 mM, kcat_TDH3 = 18.162 per s, Kgap_TDH3 = 0.423 mM, Knad_TDH3 = 0.09 mM, Kbpg_TDH3 = 0.909 mM, Knadh_TDH3 = 0.06 mM, Keq = 0.00533413
   KEGG R01061, EC 1.2.1.12, GO:0004365
17. TPI (biochemical reaction): DHAP [cell] <=> GAP [cell]
   modifiers: TPI1 [cell] (raises the rate), DHAP [cell], GAP [cell]
   rate = cell * TPI1 * kcat / Kdhap * (DHAP - GAP / Keq) / (1 + DHAP / Kdhap + GAP / Kgap * (1 + (GAP / Kigap)^4))
   with kcat = 564.38 per s, Kdhap = 6.454 mM, Kgap = 5.25 mM, Kigap = 35.1 mM, Keq = 0.045
   KEGG R01015, EC 5.3.1.1, GO:0004807
18. TPP (biochemical reaction): T6P [cell] => TRH [cell]
   modifiers: TPS1 [cell], TPS2 [cell], T6P [cell]
   rate = cell * Vmax * T6P / Kt6p / (1 + T6P / Kt6p)
   with Vmax = 2.34 mM per s, Kt6p = 0.5 mM
   EC 3.1.3.12
19. TPS (biochemical reaction): G6P [cell] + UDG [cell] => T6P [cell] + UDP [cell]
   modifiers: TPS1 [cell], TPS2 [cell], G6P [cell], UDG [cell]
   rate = cell * Vmax * G6P * UDG / (Kg6p * Kudg) / ((1 + G6P / Kg6p) * (1 + UDG / Kudg))
   with Vmax = 0.49356 mM per s, Kg6p = 3.8 mM, Kudg = 0.886 mM
   EC 2.4.1.15
20. UGP (biochemical reaction): G1P [cell] + UTP [cell] => UDG [cell]
   modifiers: UGP1 [cell], UTP [cell], G1P [cell], UDG [cell]
   rate = cell * Vmax * UTP * G1P / (Kutp * Kg1p) / (Kiutp / Kutp + UTP / Kutp + G1P / Kg1p + UTP * G1P / (Kutp * Kg1p) + Kiutp / Kutp * UDG / Kiudg + G1P * UDG / (Kg1p * Kiudg))
   with Vmax = 13.2552 mM per s, Kutp = 0.11 mM, Kiutp = 0.11 mM, Kg1p = 0.32 mM, Kiudg = 0.0035 mM
   EC 2.7.7.9
21. acetate_branch (biochemical reaction): AcAld [cell] + NAD [cell] => ACE [cell] + NADH [cell]
   modifiers: AcAld [cell], NAD [cell]
   rate = cell * k * AcAld * NAD
   with k = 0.0055434 per mM per s
   GO:0006105
22. udp_to_utp (biochemical reaction): UDP [cell] + ATP [cell] => UTP [cell] + ADP [cell]
   modifiers: UDP [cell], ATP [cell]
   rate = cell * k * UDP * ATP
   with k = 0.0745258 per mM per s
23. HXT (transport): GLCx [extracellular] <=> GLC [cell]
   modifiers: GLCx [extracellular], GLC [cell]
   rate = cell * Vmax * (GLCx - GLC) / Kglc / (1 + GLCx / Kglc + GLC / Kglc + Ki * GLCx / Kglc * GLC / Kglc)
   with Vmax = 3.35 mM per s, Kglc = 0.9 mM, Ki = 0.91
   GO:0015758
24. GND (biochemical reaction): P6G [cell] + NADP [cell] => Ru5P [cell] + NADPH [cell]
   modifiers: GND1 [cell] (raises the rate), GND2 [cell] (raises the rate), P6G [cell], NADP [cell], Ru5P [cell], NADPH [cell]
   rate = cell * (GND1 * kcat_GND1 * P6G * NADP / (Kp6g_GND1 * Knadp_GND1) / ((1 + P6G / Kp6g_GND1 + Ru5P / Kru5p_GND1) * (1 + NADP / Knadp_GND1 + NADPH / Knadph_GND1)) + GND2 * kcat_GND2 * P6G * NADP / ((1 + P6G / Kp6g_GND2 + Ru5P / Kru5p_GND2) * (1 + NADP / Knadp_GND2 + NADPH / Knadph_GND2)))
   with kcat_GND1 = 28 per s, Kp6g_GND1 = 0.062 mM, Knadp_GND1 = 0.094 mM, Kru5p_GND1 = 0.1 mM, Knadph_GND1 = 0.055 mM, kcat_GND2 = 27.3 per s, Kp6g_GND2 = 0.115 mM, Knadp_GND2 = 0.094 mM, Kru5p_GND2 = 0.1 mM, Knadph_GND2 = 0.055 mM
   EC 1.1.1.44
25. RKI (biochemical reaction): Ru5P [cell] <=> R5P [cell]
   modifiers: RKI1 [cell] (raises the rate), Ru5P [cell], R5P [cell]
   rate = cell * RKI1 * kcat * (Ru5P - R5P / Keq) / Kru5p / (1 + Ru5P / Kru5p + R5P / Kr5p)
   with kcat = 335 per s, Kru5p = 2.47 mM, Kr5p = 5.7 mM, Kiru5p = 9.88 mM, Keq = 4
   EC 5.3.1.6
26. RPE (biochemical reaction): Ru5P [cell] <=> X5P [cell]
   modifiers: RPE1 [cell] (raises the rate), Ru5P [cell], X5P [cell]
   rate = cell * RPE1 * kcat * (Ru5P - X5P / Keq) / Kru5p / (1 + Ru5P / Kru5p + X5P / Kx5p)
   with kcat = 4020 per s, Kru5p = 5.97 mM, Kx5p = 7.7 mM, Keq = 1.4
   EC 5.1.3.1
27. SOL (biochemical reaction): G6L [cell] => P6G [cell]
   modifiers: SOL3 [cell] (raises the rate), G6L [cell], P6G [cell]
   rate = cell * SOL3 * kcat * G6L / Kg6l / (1 + G6L / Kg6l + P6G / Kp6g)
   with kcat = 4.3 per s, Kg6l = 0.8 mM, Kp6g = 0.5 mM
   EC 3.1.1.31
28. TAL (biochemical reaction): GAP [cell] + S7P [cell] <=> F6P [cell] + E4P [cell]
   modifiers: TAL1 [cell] (raises the rate), NQM1 [cell] (raises the rate), GAP [cell], S7P [cell], F6P [cell], E4P [cell]
   rate = cell * (TAL1 * kcat_TAL1 * (GAP * S7P - F6P * E4P / Keq) / (Kgap_TAL1 * Ks7p_TAL1) / ((1 + GAP / Kgap_TAL1 + F6P / Kf6p_TAL1) * (1 + S7P / Ks7p_TAL1 + E4P / Ke4p_TAL1)) + NQM1 * kcat_NQM1 * (GAP * S7P - F6P * E4P / Keq) / (Kgap_NQM1 * Ks7p_NQM1) / ((1 + GAP / Kgap_NQM1 + F6P / Kf6p_NQM1) * (1 + S7P / Ks7p_NQM1 + E4P / Ke4p_NQM1)))
   with kcat_TAL1 = 0.694 per s, Kgap_TAL1 = 0.272 mM, Ks7p_TAL1 = 0.786 mM, Kf6p_TAL1 = 1.44 mM, Ke4p_TAL1 = 0.362 mM, kcat_NQM1 = 0.694 per s, Kgap_NQM1 = 0.272 mM, Ks7p_NQM1 = 0.786 mM, Kf6p_NQM1 = 1.04 mM, Ke4p_NQM1 = 0.305 mM, Keq = 1.05
   EC 2.2.1.2
29. TKL (E4P:F6P) (biochemical reaction): X5P [cell] + E4P [cell] <=> GAP [cell] + F6P [cell]
   modifiers: TKL1 [cell] (raises the rate), R5P [cell] (lowers the rate), S7P [cell] (lowers the rate), X5P [cell], E4P [cell], GAP [cell], F6P [cell]
   rate = cell * TKL1 * kcat * (X5P * E4P - GAP * F6P / Keq) / (Kx5p_TAL * Ke4p_TAL) / ((1 + X5P / Kx5p_TAL + GAP / Kgap_TAL) * (1 + E4P / Ke4p_TAL + F6P / Kf6p_TAL + R5P / Kr5p_TAL + S7P / Ks7p_TAL))
   with kcat = 47.1 per s, Keq = 10
   EC 2.2.1.1
30. TKL (R5P:S7P) (biochemical reaction): X5P [cell] + R5P [cell] <=> GAP [cell] + S7P [cell]
   modifiers: TKL1 [cell] (raises the rate), E4P [cell] (lowers the rate), F6P [cell] (lowers the rate), X5P [cell], R5P [cell], GAP [cell], S7P [cell]
   rate = cell * TKL1 * kcat * (X5P * R5P - GAP * S7P / Keq) / (Kx5p_TAL * Kr5p_TAL) / ((1 + X5P / Kx5p_TAL + GAP / Kgap_TAL) * (1 + E4P / Ke4p_TAL + F6P / Kf6p_TAL + R5P / Kr5p_TAL + S7P / Ks7p_TAL))
   with kcat = 40.5 per s, Keq = 1.2
   EC 2.2.1.1
31. ZWF (biochemical reaction): G6P [cell] + NADP [cell] => G6L [cell] + NADPH [cell]
   modifiers: ZWF1 [cell] (raises the rate), G6P [cell], NADP [cell], G6L [cell], NADPH [cell]
   rate = cell * ZWF1 * kcat * G6P * NADP / (Kg6p * Knadp) / ((1 + G6P / Kg6p + G6L / Kg6l) * (1 + NADP / Knadp + NADPH / Knadph))
   with kcat = 189 per s, Kg6p = 0.042 mM, Knadp = 0.045 mM, Kg6l = 0.01 mM, Knadph = 0.017 mM
   EC 1.1.1.49
32. NADPH oxidase (biochemical reaction): NADPH [cell] => NADP [cell]
   modifier: NADPH [cell]
   rate = cell * k * NADPH
   with k = 1 per s
33. E4P sink (biochemical reaction): E4P [cell] => (nothing)
   modifier: E4P [cell]
   rate = cell * k * E4P
   with k = 1 per s
34. R5P sink (biochemical reaction): R5P [cell] => (nothing)
   modifier: R5P [cell]
   rate = cell * k * R5P
   with k = 1 per s

Rules and equations
- AMP = sum_AxP - ATP - ADP
- NADH = sum_NAD - NAD
- UDG = sum_UxP - UTP - UDP
- NADP = sum_NADP - NADPH

Parameters
sum_AxP = 6.02 mM; sum_NAD = 1.59 mM; sum_UxP = 1.39785 mM; sum_NADP = 0.33 mM; Kx5p_TAL = 0.67 mM; Ke4p_TAL = 0.946 mM; Kr5p_TAL = 0.235 mM; Kgap_TAL = 0.1 mM; Kf6p_TAL = 1.1 mM; Ks7p_TAL = 0.15 mM

This is Messiha2013 - combined glycolysis and pentose phosphate pathway model (BioModels BIOMD0000000503).

Organism: Saccharomyces cerevisiae
Publication: doi:10.7287/peerj.preprints.146v2
Annotated as: GO:0006098, GO:0006096

Messiha2013 - combined glycolysis and pentose phosphate pathway model
BIOMD0000000502 and MODEL1303260018 are combined to examine the response to oxidative stress.
This model is described in the article:
Enzyme characterisation and kinetic modelling of pentose phosphate pathway in yeast.
Hanan L. Messiha, Edward Kent, Naglis Malys, Kathleen M. Carroll, Pedro Mendes, Kieran Smallbone
PeerJ PrePrints 1:e146v2
Abstract:
We present the quantification and kinetic characterisation of the enzymes of the pentose phosphate pathway in Saccharomyces cerevisiae. The data are combined into a mathematical model that describes the dynamics of this system and allows for the predicting changes in metabolite concentrations and fluxes in response to perturbations. We use the model to study the response of yeast to a glucose pulse. We then combine the model with an existing glycolysis one to study the effect of oxidative stress on carbohydrate metabolism. The combination of these two models was made possible by the standardized enzyme kinetic experiments carried out in both studies. This work demonstrates the feasibility of constructing larger network models by merging smaller pathway models.